EC 2.7.6.2, thiamine diphosphokinase (SABIO-RK enzyme)
Other names: thiaminokinase; ATP:thiamine diphosphotransferase; thiamin kinase; thiamine pyrophosphokinase; ATP:thiamin pyrophosphotransferase; thiamin pyrophosphokinase; thiamin pyrophosphotransferase; thiamin:ATP pyrophosphotransferase; TPTase
Class: Transferases > Transferring phosphorous-containing groups > Diphosphotransferases

Reactions measured:
- ATP + Thiamine diphosphate <-> ADP + Thiamine triphosphate
- ATP + Thiamin <-> AMP + Thiamine diphosphate